Pathway: 1,4-dihydroxy-2-naphthoate biosynthesis
Organism: Protochlamydia amoebophila (strain UWE25)

Class: Quinol/quinone metabolism

Sub-pathway: 1,4-dihydroxy-2-naphthoate from chorismate
Step 2 of 7: 2-succinyl-5-enolpyruvyl-6-hydroxy-3-cyclohexene-1-carboxylate synthase, gene menD (pc1068), UniProt Q6MCA7, EC 2.2.1.9
  isochorismate + 2-oxoglutarate + H(+) = 5-enolpyruvoyl-6-hydroxy-2-succinyl-cyclohex-3-ene-1-carboxylate + CO2 [RHEA:25593]
  Cofactors: Mg(2+), Mn(2+), thiamine diphosphate
  Function: Catalyzes the thiamine diphosphate-dependent decarboxylation of 2-oxoglutarate and the subsequent addition of the resulting succinic semialdehyde-thiamine pyrophosphate anion to isochorismate to yield 2-succinyl-5-enolpyruvyl-6-hydroxy-3-cyclohexene-1-carboxylate (SEPHCHC).
  Evidence for the pathway: by sequence model
